Pathway figure: Antidiabetic potential of polysaccharides from Brasenia schreberi regulating insulin signaling pathway and gut microbiota in type 2 diabetic mice
Paper: Antidiabetic potential of polysaccharides from Brasenia schreberi regulating insulin signaling pathway and gut microbiota in type 2 diabetic mice. Gaodan Liu, et al. Curr Res Food Sci. 2022;5:1465-1474. PMC9478496, GA1
Text mining of the figure suggests these Homo sapiens genes: MICE, AKT1, AKT2, AKT3, PIK3CA, PIK3CB, PIK3CD, PIK3CG, PIK3R3, PIK3R4, PIK3R5, PIK3R6, PIK3R1, PIK3R2, GSK3B, SLCO6A1, GSTK1, GSTA1, GSTA2, GSTA3, GSTA4, GSTA5, GSTM1, GSTM2, GSTM3, GSTM4, GSTM5, GSTO1, GSTO2, GSTP1, GSTT1, GSTT2, GSTZ1, GSTT2B

Caption: Figure
